Curated chemical-gene interactions, Comparative Toxicogenomics Database
Organism: Mus musculus

The compound results in increased cleavage of protein:
- Casp3, Krt18 (PMID 19010845)

Interactions in context:
- the compound inhibits the reaction [BCL2 protein results in decreased susceptibility to Valproic Acid] (PMID 19060243)
- the compound inhibits the reaction [BCL2 protein results in decreased susceptibility to Vorinostat] (PMID 19060243)
- the compound inhibits the reaction [BCL2L1 protein results in decreased susceptibility to Valproic Acid] (PMID 19060243)
- the compound inhibits the reaction [BCL2L1 protein results in decreased susceptibility to Vorinostat] (PMID 19060243)
- BCL2L11 protein results in increased susceptibility to the compound (PMID 20038611)

Effects on cell and tissue processes:
- [the compound co-treated with BCL2 protein] results in increased apoptotic DNA fragmentation, in B-Lymphocytes, Tumor Cells, Cultured (PMID 19060243)
- [the compound inhibits the reaction [BCL2L1 protein results in decreased susceptibility to Valproic Acid]] which results in increased apoptotic DNA fragmentation, in B-Lymphocytes, Tumor Cells, Cultured (PMID 19060243)
- [the compound inhibits the reaction [BCL2L1 protein results in decreased susceptibility to Vorinostat]] which results in increased apoptotic DNA fragmentation, in B-Lymphocytes, Tumor Cells, Cultured (PMID 19060243)
- [the compound inhibits the reaction [BCL2 protein results in decreased susceptibility to Valproic Acid]] which results in increased apoptotic DNA fragmentation, in B-Lymphocytes, Tumor Cells, Cultured (PMID 19060243)
- [the compound inhibits the reaction [BCL2 protein results in decreased susceptibility to Vorinostat]] which results in increased apoptotic DNA fragmentation, in B-Lymphocytes, Tumor Cells, Cultured (PMID 19060243)
- [the compound co-treated with BCL2L1 protein] results in increased apoptotic process, in B-Lymphocytes, Tumor Cells, Cultured (PMID 19060243)
- [the compound co-treated with BCL2 protein] results in increased apoptotic process, in B-Lymphocytes, Tumor Cells, Cultured (PMID 19060243)
- [the compound inhibits the reaction [BCL2L1 protein results in decreased susceptibility to Valproic Acid]] which results in increased apoptotic process, in B-Lymphocytes, Tumor Cells, Cultured (PMID 19060243)
- [the compound inhibits the reaction [BCL2L1 protein results in decreased susceptibility to Vorinostat]] which results in increased apoptotic process, in B-Lymphocytes, Tumor Cells, Cultured (PMID 19060243)
- [the compound inhibits the reaction [BCL2 protein results in decreased susceptibility to Valproic Acid]] which results in increased apoptotic process, in B-Lymphocytes, Tumor Cells, Cultured (PMID 19060243)
- [the compound inhibits the reaction [BCL2 protein results in decreased susceptibility to Vorinostat]] which results in increased apoptotic process, in B-Lymphocytes, Tumor Cells, Cultured (PMID 19060243)
- [the compound co-treated with BCL2L1 protein] results in decreased regulation of mitochondrial membrane potential, in B-Lymphocytes, Tumor Cells, Cultured (PMID 19060243)
- [the compound co-treated with BCL2 protein] results in decreased regulation of mitochondrial membrane potential, in B-Lymphocytes, Tumor Cells, Cultured (PMID 19060243)
- [the compound inhibits the reaction [BCL2L1 protein results in decreased susceptibility to Valproic Acid]] which results in decreased regulation of mitochondrial membrane potential, in B-Lymphocytes, Tumor Cells, Cultured (PMID 19060243)
- [the compound inhibits the reaction [BCL2L1 protein results in decreased susceptibility to Vorinostat]] which results in decreased regulation of mitochondrial membrane potential, in B-Lymphocytes, Tumor Cells, Cultured (PMID 19060243)
- [the compound inhibits the reaction [BCL2 protein results in decreased susceptibility to Valproic Acid]] which results in decreased regulation of mitochondrial membrane potential, in B-Lymphocytes, Tumor Cells, Cultured (PMID 19060243)
- [the compound inhibits the reaction [BCL2 protein results in decreased susceptibility to Vorinostat]] which results in decreased regulation of mitochondrial membrane potential, in B-Lymphocytes, Tumor Cells, Cultured (PMID 19060243)

Compound: ABT-737 (MeSH C501332)
